sporogen AO-1 biosynthetic gene cluster (FunBGCs FBGC00684)

Organism: Aspergillus oryzae RIB40
Core enzymes: TC (Class1)

Genes, in cluster order
- aoL4 (AO090011000099; BAE64652.1): cytochrome P450 monooxygenase AoL4
- aoL3 (AO090011000100; BAE64653.1): cytochrome P450 monooxygenase AoL3
- aoL2 (AO090011000101; BAE64654.1): cytochrome P450 monooxygenase AoL2
- aoL1 (AO090011000102; BAE64655.1): short-chain dehydrogenase/reductase AoL1
- aoTC (AO090011000103; BAE64656.1): terpene synthase AoTc

References: PMID 38033887, doi:10.1039/d3sc04172g